Pathway figure: Epigenetic Dysregulations in Merkel Cell Polyomavirus-Driven Merkel Cell Carcinoma
Paper: Epigenetic Dysregulations in Merkel Cell Polyomavirus-Driven Merkel Cell Carcinoma. John Charles Rotondo, et al. Int J Mol Sci. 2021 Nov;22(21):11464. PMC8584046, F2

Caption: Impairment of epigenetic mechanisms in Merkel cell polyomavirus (MCPyV)-driven Merkel cell carcinoma. MCPyV sT promotes LSD1 expression through histone acetylation activation to induce cellular transformation. MCPyV sT can induce H2AX phosphorylation and H3K4 and H4K20 dimethylation (H3K4me2 and H4K20me2), thereby leading to the DNA damage response pathway activation. Tumor suppressor genes silencing via H3K27me3 mark might be a mechanism in MCPyV-driven MCC tumorigenesis. Loss of HLA class-I and MICA/B expression via H3K9 deacetylation might represent a strategy to evade the antiviral/-tumoral immune response. MCPyV LT/sT expression can upregulate miRNAs targeting genes involved in autophagy/cell death, such as ATG7, SQSTM1/p62, and BECN1. Continuous arrows—epigenetic dysregulation determined functionally in vitro. Dashed arrows—hypothesized epigenetic mechanisms. LT/sT (?)—the role of MCPyV LT/sT proteins has not been demonstrated.
